T cell receptor signaling pathway ( CD4 T cell receptor signaling )
Source: INOH, through Pathway Commons. Organism: Homo sapiens.
Genes (34): CD247, CD3D, CD3E, CD3G, CD4, GRB2, HLA-DPA1, HLA-DPB1, HLA-DQA1, HLA-DQA2, HLA-DQB1, HLA-DQB2, HLA-DRA, HLA-DRB1, HLA-DRB3, HLA-DRB4, LAT, NFKB1, PLCG1, PLCG2, PRKCQ, RAC1, RAC2, RAC3, RELA, TRAC, TRAV19, TRAV29DV5, TRAV8-4, TRBC1, TRBV12-3, TRBV7-9, VAV1, ZAP70
Small molecules (1): diglyceride
These relations were computed from reaction records, so a cited paper may support only one of the underlying steps. Where INOH names a whole class, such as kinases, every member is listed, tested or not.

Binary relations derived from the pathway's reactions:
diglyceride affects PRKCQ [PMID 13678960, 15221855, 15343367].
Each of RAC1, RAC2, RAC3 changes the state of PRKCQ [PMID 10714681, 11094261].
VAV1 changes the state of RAC1 [PMID 1372019, 1374684, 1381348, 1652056, 2466336, 2833705 and 385 more]; RAC2 [PMID 7479768, 8990121, 9032261, 10395678, 10847683, 11704860 and 21 more]; RAC3 [PMID 10395678].
ZAP70 controls phosphorylation of LAT [PMID 9489702, 10395678, 10562325, 10640739, 10811803, 11094261 and 27 more]; VAV1 [PMID 8627172, 9047237, 9438848, 9822663, 10395678, 11094261 and 3 more].
Found in complexes with one another: CD247, CD3D, CD3E, CD3G, CD4, HLA-DPA1, TRAC, TRBC1 [PMID 12040176, 14681455, 15343367, 16418397, 23348415, 28920588 and 3 more].
Found in complexes with one another: CD247, CD3D, CD3E, CD3G, CD4, HLA-DPB1, TRAV19, TRBV12-3 [PMID 12040176, 15343367].
Found in complexes with one another: CD247, CD3D, CD3E, CD3G, CD4, HLA-DQA1, TRAV29DV5, TRBV7-9 [PMID 12040176, 15343367].
Found in complexes with one another: CD247, CD3D, CD3E, CD3G, CD4, HLA-DQA2, TRAV8-4, TRBC1 [PMID 12040176, 15343367].
Found in complexes with one another: CD247, CD3D, CD3E, CD3G, CD4, HLA-DQB1, TRAC, TRBC1.
Found in complexes with one another: CD247, CD3D, CD3E, CD3G, CD4, HLA-DQB2, TRAC, TRBC1.
Found in complexes with one another: CD247, CD3D, CD3E, CD3G, CD4, HLA-DRA, TRAC, TRBC1.
Found in complexes with one another: CD247, CD3D, CD3E, CD3G, CD4, HLA-DRB1, TRAC, TRBC1.
Found in complexes with one another: CD247, CD3D, CD3E, CD3G, CD4, HLA-DRB3, TRAC, TRBC1.
Found in complexes with one another: CD247, CD3D, CD3E, CD3G, CD4, HLA-DRB4, TRAC, TRBC1.
Found in complexes with one another: CD247, CD3D, CD3E, CD3G, ZAP70 [PMID 12040176, 15343367].
Found in complexes with one another: HLA-DPB1, TRAV19, TRBC1 [PMID 12040176, 15343367].
Found in complexes with one another: HLA-DQA1, TRAV29DV5, TRBC1 [PMID 12040176, 15343367].
Found in complexes with one another: HLA-DPA1, TRAC, TRBV12-3 [PMID 12040176, 15343367].
Found in complexes with one another: HLA-DQA1, TRAV29DV5, TRBV12-3 [PMID 12040176, 15343367].
Found in complexes with one another: HLA-DQA2, TRAV8-4, TRBV12-3 [PMID 12040176, 15343367].
Found in complexes with one another: HLA-DQB1, TRAV19, TRBV12-3.
Found in complexes with one another: HLA-DQB2, TRAV19, TRBV12-3.
Found in complexes with one another: HLA-DRA, TRAV19, TRBV12-3.
Found in complexes with one another: HLA-DRB1, TRAV19, TRBV12-3.
Found in complexes with one another: HLA-DRB3, TRAV19, TRBV12-3.
Found in complexes with one another: HLA-DRB4, TRAV19, TRBV12-3.
Found in complexes with one another: HLA-DPA1, TRAC, TRBV7-9 [PMID 12040176, 15343367].
Found in complexes with one another: HLA-DPB1, TRAV19, TRBV7-9 [PMID 12040176, 15343367].
Found in complexes with one another: HLA-DQA2, TRAV8-4, TRBV7-9 [PMID 12040176, 15343367].
Found in complexes with one another: HLA-DQB1, TRAV29DV5, TRBV7-9.
Found in complexes with one another: HLA-DQB2, TRAV29DV5, TRBV7-9.
Found in complexes with one another: HLA-DRA, TRAV29DV5, TRBV7-9.
Found in complexes with one another: HLA-DRB1, TRAV29DV5, TRBV7-9.
Found in complexes with one another: HLA-DRB3, TRAV29DV5, TRBV7-9.
Found in complexes with one another: HLA-DRB4, TRAV29DV5, TRBV7-9.
Found in complexes with one another: HLA-DPB1, TRAC.
Found in complexes with one another: HLA-DQA1, TRAC.
Found in complexes with one another: HLA-DQA2, TRAC.
Found in complexes with one another: HLA-DPA1, TRAV19.
Found in complexes with one another: HLA-DQA1, TRAV19.
Found in complexes with one another: HLA-DQA2, TRAV19.
Found in complexes with one another: HLA-DPA1, TRAV29DV5.
Found in complexes with one another: HLA-DPB1, TRAV29DV5.
Found in complexes with one another: HLA-DQA2, TRAV29DV5.
Found in complexes with one another: HLA-DPA1, TRAV8-4.
Found in complexes with one another: HLA-DPB1, TRAV8-4.
Found in complexes with one another: HLA-DQA1, TRAV8-4.
Found in complexes with one another: HLA-DQB1, TRAV8-4.
Found in complexes with one another: HLA-DQB2, TRAV8-4.
Found in complexes with one another: HLA-DRA, TRAV8-4.
Found in complexes with one another: HLA-DRB1, TRAV8-4.
Found in complexes with one another: HLA-DRB3, TRAV8-4.
Found in complexes with one another: HLA-DRB4, TRAV8-4.
Found in complexes with one another: GRB2, LAT [PMID 9489702, 15220003, 16938345].
Found in complexes with one another: LAT, PLCG1 [PMID 9489702, 12040176, 15343367, 15696170, 16938345].
Found in complexes with one another: LAT, PLCG2 [PMID 10469124, 12040176, 15343367].
Found in complexes with one another: NFKB1, RELA [PMID 9556555, 9738011, 11973130, 12620219, 12972430, 14707079 and 3 more].